MNXR156835: Exchange of HisLysIle

Reaction: His-Lys-Ile (MNXM744745) [side 1] = His-Lys-Ile (MNXM744745) [side 2]
Mass and charge balanced. Transport between compartments.
Compounds:
- His-Lys-Ile (MNXM744745; chebi:164647), C18H32N6O4, charge 0, SMILES CC[C@H](C)[C@H](NC(=O)[C@H](CCCCN)NC(=O)[C@@H](N)CC1=CN=CN1)C(=O)O

The same reaction in each source database:
- BiGG EX_hislysile_e (Exchange of HisLysIle): Histidyl-Lysyl-Isoleucine [model boundary] = Histidyl-Lysyl-Isoleucine [extracellular]
